Organism: Homo sapiens
Source: CORUM
Cell line: in vitro
Purification: electron microscopy; x-ray crystallography
Reference: PMID 32528175

Subunits (2):
- DRD2 (dopamine receptor D2): D(2) dopamine receptor
- GNAI1 (G protein subunit alpha i1): Guanine nucleotide-binding protein G(i) subunit alpha-1

Complex: DRD2-GNAI1 complex
Functions: G protein-coupled receptor signaling pathway
